Type: protein
Organism: Homo sapiens

Targets:
1. [this protein] increases the expression of FOS by transcriptional regulation. PMID 15087442
2. [this protein] increases the expression of TP53 by transcriptional regulation. PMID 15087442

Regulator: YY2
Identifier: O15391
Protein name: Transcription factor YY2